MNXR142781: DM photon438

Reaction: Photon (378 to 482 nm, violet/blue) [side 1] = Photon (378 to 482 nm, violet/blue) [side 2]
Mass and charge balanced. Transport between compartments.
Compounds:
- Photon (378 to 482 nm, violet/blue) (MNXM145816; biggM:photon438)

The same reaction in each source database:
- BiGG DM_photon438_u (DM photon438): Photon (378 to 482 nm, violet/blue) [model boundary] = Photon (378 to 482 nm, violet/blue) [u]
